6 reactions in ModelSEED biochemistry, ordered through shared intermediates.

1. rxn04682 | S-Adenosyl-L-methionine:phosphodimethylethanolamine N-methyltransferase | S-Adenosyl-homocysteine + H+ + Phosphocholine => S-Adenosyl-L-methionine + Phosphodimethylethanolamine | EC 2.1.1.103
2. rxn04684 | Phosphocholine phosphohydrolase | H2O + Phosphocholine <=> Phosphate + Choline | EC 3.1.3.75; dG'0 -2.2 +/- 0.1 kcal/mol (openTECR)
3. rxn24108 | RXN-5641.c | L-Serine + H+ => CO2 + Aminoethanol | EC 4.1.1.-; dG'0 -3.1 +/- 0.9 kcal/mol (Group contribution)
4. rxn01071 | ATP:ethanolamine O-phosphotransferase | ATP + Aminoethanol <=> ADP + H+ + Phosphoethanolamine | EC 2.7.1.82
5. rxn01478 | S-Adenosyl-L-methionine:ethanolamine-phosphate N-methyltransferase | S-Adenosyl-L-methionine + Phosphoethanolamine <=> S-Adenosyl-homocysteine + H+ + N-Methylethanolamine phosphate | EC 2.1.1.103
6. rxn04681 | S-Adenosyl-L-methionine:methylethanolamine phosphate N-methyltransferase | S-Adenosyl-L-methionine + N-Methylethanolamine phosphate <=> S-Adenosyl-homocysteine + H+ + Phosphodimethylethanolamine | EC 2.1.1.103

These steps belong to the MetaCyc pathway choline biosynthesis I.
Classes: Choline Biosynthesis; Amine and Polyamine Biosynthesis; Fatty Acid and Lipid Biosynthesis
Contained in: superpathway of choline biosynthesis